Transport reactions in Leuconostoc mesenteroides subsp. mesenteroides ATCC 8293
Subsystem of Koduru2022 - Leuconostoc mesenteroides subsp. mesenteroides ATCC 8293 (BioModels MODEL2311240001), a genome-scale metabolic model of Leuconostoc mesenteroides subsp. mesenteroides ATCC 8293. It holds 144 reactions and 145 genes.

- D-Fructose [extracellular] + Phosphoenolpyruvate [cytoplasm] <=> D-Fructose 1-phosphate [cytoplasm] + Pyruvate [cytoplasm]. D-fructose transport via PEP:Pyr PTS (EC 2.7.1.69), encoded by LEUM_RS06215 and (LEUM_RS06220 or LEUM_RS08620 or LEUM_RS09720) and LEUM_RS06205 and LEUM_RS06210 and ptsP [LEUM_RS08675].
- Arbutin [extracellular] + Phosphoenolpyruvate [cytoplasm] <=> Arbutin 6-phosphate [cytoplasm] + Pyruvate [cytoplasm]. arbutin transport via PEP Pyr PTS (EC 2.7.1.69), encoded by ptsP [LEUM_RS08675].
- D-Glucosamine [extracellular] + Phosphoenolpyruvate [cytoplasm] <=> D-Glucosamine 6-phosphate [cytoplasm] + Pyruvate [cytoplasm]. D glucosamine transport via PEP Pyr PTS (EC 2.7.1.69), encoded by ptsP [LEUM_RS08675].
- D-Alanine [extracellular] + H+ [extracellular] <=> D-Alanine [cytoplasm] + Proton [cytoplasm]. D alanine transport inout via proton symport, encoded by LEUM_RS03230 or LEUM_RS03230.
- L-Arginine [extracellular] + Adenosine triphosphate [cytoplasm] + Water [cytoplasm] => Adenosine diphosphate [cytoplasm] + L-Arginine [cytoplasm] + Proton [cytoplasm] + Phosphate [cytoplasm]. L-arginine transport via ABC system (EC 3.6.3.21), encoded by LEUM_RS06030 and LEUM_RS03070 and COBRAProtein501 [LLNZ_RS02815].
- L-Arginine [extracellular] + H+ [extracellular] <=> L-Arginine [cytoplasm] + Proton [cytoplasm]. Arginine transporter, no gene assigned.
- Adenosine triphosphate [cytoplasm] + Choline [extracellular] + Water [cytoplasm] => Adenosine diphosphate [cytoplasm] + Choline [cytoplasm] + Proton [cytoplasm] + Phosphate [cytoplasm]. choline transport via ABC system, encoded by LEUM_RS04970 and LEUM_RS04975.
- Adenosine triphosphate [cytoplasm] + Fe2 [extracellular] + Water [cytoplasm] => Adenosine diphosphate [cytoplasm] + Ferrous ion [cytoplasm] + Proton [cytoplasm] + Phosphate [cytoplasm]. iron II transport via ABC system, encoded by feoB [LEUM_RS01380].
- D-Galactose [extracellular] + H+ [extracellular] => D-Galactose [cytoplasm] + Proton [cytoplasm]. D galactose transport in via proton symport, encoded by LEUM_RS06415.
- Adenosine triphosphate [cytoplasm] + L-Glutamate [extracellular] + Water [cytoplasm] => Adenosine diphosphate [cytoplasm] + L-Glutamate [cytoplasm] + Proton [cytoplasm] + Phosphate [cytoplasm]. L glutamate transport via ABC system (EC 3.6.3.21), encoded by LEUM_RS06030 and LEUM_RS03070.
- L-Glutamate [extracellular] + H+ [extracellular] <=> L-Glutamate [cytoplasm] + Proton [cytoplasm]. Glutamate transporter, no gene assigned.
- Adenosine triphosphate [cytoplasm] + Glycine_betaine [extracellular] + Water [cytoplasm] => Adenosine diphosphate [cytoplasm] + Glycine_betaine [cytoplasm] + Proton [cytoplasm] + Phosphate [cytoplasm]. glycine betaine transport via ABC system, encoded by (LEUM_RS04970 and LEUM_RS04975) or (LEUM_RS01730 and LEUM_RS01735).
- Glycerol [extracellular] => Glycerol [cytoplasm]. glycerol transport via uniport (facilitated diffusion), encoded by larD [LEUM_RS06795] or larD [LEUM_RS06795] or COBRAProtein524 [LLNZ_RS11650].
- Guanine [extracellular] + H+ [extracellular] => Guanine [cytoplasm] + Proton [cytoplasm]. guanine transport in via proton symport, encoded by LEUM_RS02015.
- Adenosine triphosphate [cytoplasm] + Water [cytoplasm] + L-Methionine [extracellular] => Adenosine diphosphate [cytoplasm] + Proton [cytoplasm] + L-Methionine [cytoplasm] + Phosphate [cytoplasm]. L-methionine transport via ABC system, encoded by (LEUM_RS02080 and LEUM_RS02085 and COBRAProtein530 [LLNZ_RS01750]) or (LEUM_RS02080 and LEUM_RS02085 and LEUM_RS02100) or (LEUM_RS02080 and LEUM_RS02085 and LEUM_RS02100) or (LEUM_RS02080 and LEUM_RS02085 and LEUM_RS02100).
- H+ [extracellular] + L-Methionine [extracellular] <=> Proton [cytoplasm] + L-Methionine [cytoplasm]. Methionine transporter, no gene assigned.
- Ammonium [extracellular] <=> Ammonium [cytoplasm]. ammonia transport via diffusion, encoded by LEUM_RS03780.
- Adenosine triphosphate [cytoplasm] + Water [cytoplasm] + Diphosphate [extracellular] => Adenosine diphosphate [cytoplasm] + Proton [cytoplasm] + Phosphate [cytoplasm] + Diphosphate [cytoplasm]. diphosphate transport in via ABC system, encoded by pstB [LEUM_RS02895] and pstB [LEUM_RS02890] and pstA [LEUM_RS02885] and pstC [LEUM_RS02880] and COBRAProtein537 [LLNZ_RS09490] and COBRAProtein538 [LLNZ_RS09495].
- Phosphoenolpyruvate [cytoplasm] + D-Sorbitol [extracellular] => Pyruvate [cytoplasm] + D-Sorbitol 6-phosphate [cytoplasm]. D-sorbitol transport via PEP:Pyr PTS (EC 2.7.1.69), encoded by LEUM_RS08680 and ptsP [LEUM_RS08675].
- H+ [extracellular] + D-Serine [extracellular] <=> Proton [cytoplasm] + D-Serine [cytoplasm]. D serine transport inout via proton symport, encoded by LEUM_RS03230 or LEUM_RS03230.
- Phosphoenolpyruvate [cytoplasm] + Sucrose [extracellular] => Pyruvate [cytoplasm] + Sucrose 6-phosphate [cytoplasm]. sucrose transport via PEP:Pyr PTS (EC 2.7.1.69), encoded by (LEUM_RS08680 and ptsP [LEUM_RS08675]) or (COBRAProtein542 [LLNZ_RS07200] and LEUM_RS08680 and ptsP [LEUM_RS08675]).
- Adenosine triphosphate [cytoplasm] + Water [cytoplasm] + Zinc [extracellular] => Adenosine diphosphate [cytoplasm] + Proton [cytoplasm] + Phosphate [cytoplasm] + Zinc [cytoplasm]. ZN2abc2, encoded by LEUM_RS07875 and COBRAProtein551 [LLNZ_RS12015] and COBRAProtein552 [LLNZ_RS12020].
- Adenosine triphosphate [cytoplasm] + Water [cytoplasm] + Manganese ion [extracellular] => Adenosine diphosphate [cytoplasm] + Proton [cytoplasm] + Manganese ion [cytoplasm] + Phosphate [cytoplasm]. Manganese transport via ABC system, encoded by (LEUM_RS07880 and LEUM_RS07875 and LEUM_RS04645 and LEUM_RS04640 and LEUM_RS03925 and LEUM_RS03920) or (LEUM_RS04705 and LEUM_RS04025 and LEUM_RS02115 and LEUM_RS00245).
- Zinc [extracellular] => Zinc [cytoplasm]. Zn cation transporter, encoded by LEUM_RS03425 or LEUM_RS03995 or LEUM_RS09175.
- CO2 [extracellular] => Carbon dioxide [cytoplasm]. Co cation transporter, encoded by LEUM_RS03425 or LEUM_RS03995 or LEUM_RS09175 or LEUM_RS10030.
- CO2 [extracellular] + Adenosine triphosphate [cytoplasm] + Water [cytoplasm] => Carbon dioxide [cytoplasm] + Adenosine diphosphate [cytoplasm] + Proton [cytoplasm] + Phosphate [cytoplasm]. Cobalt transport via ABC system, encoded by (LEUM_RS09610 and LEUM_RS09605 and LEUM_RS07560 and LEUM_RS07555 and LEUM_RS07550 and LEUM_RS04455 and LEUM_RS03735 and LEUM_RS03730 and LEUM_RS01095 and LEUM_RS01090 and LEUM_RS01085) or (LEUM_RS04025 and LEUM_RS02115 and LEUM_RS00245) or LEUM_RS01635.
- Nickel ion [extracellular] + H+ [extracellular] => Nickel ion [cytoplasm] + Proton [cytoplasm]. Nickel permease, encoded by LEUM_RS09845.
- Nickel ion [extracellular] + Adenosine triphosphate [cytoplasm] + Water [cytoplasm] => Nickel ion [cytoplasm] + Adenosine diphosphate [cytoplasm] + Proton [cytoplasm] + Phosphate [cytoplasm]. Nickel transport via ABC system, encoded by LEUM_RS09390 or (LEUM_RS04705 and LEUM_RS04025 and LEUM_RS02115 and LEUM_RS00245).
- Molybdenum ion [extracellular] + Adenosine triphosphate [cytoplasm] + Water [cytoplasm] => Molybdenum ion [cytoplasm] + Adenosine diphosphate [cytoplasm] + Proton [cytoplasm] + Phosphate [cytoplasm]. Molybdenum transport via ABC system, encoded by LEUM_RS09545 or (LEUM_RS04705 and LEUM_RS04025 and LEUM_RS02115 and LEUM_RS00245).
- D-Mannose [extracellular] + Phosphoenolpyruvate [cytoplasm] => D-Mannose 6-phosphate [cytoplasm] + Pyruvate [cytoplasm]. D-mannose transport via PEP:Pyr PTS (EC 2.7.1.69), encoded by (LEUM_RS06205 or LEUM_RS08610) and (LEUM_RS06210 or LEUM_RS08615) and (LEUM_RS06220 or LEUM_RS08620) and LEUM_RS06215 and ptsP [LEUM_RS08675].
- cellobiose [extracellular] + Phosphoenolpyruvate [cytoplasm] => 6-Phospho-beta-D-glucosyl-(1,4)-D-glucose [cytoplasm] + Pyruvate [cytoplasm]. cellobiose transport via PEP:Pyr PTS (EC 2.7.1.69), encoded by (LEUM_RS02480 or ((LEUM_RS04525 or LEUM_RS04580) and (LEUM_RS04535 or LEUM_RS04590) and (celB [LEUM_RS04545] or LEUM_RS04585 or LEUM_RS08860))) and ptsP [LEUM_RS08675].
- Phosphoenolpyruvate [cytoplasm] + trehalose [extracellular] => Pyruvate [cytoplasm] + alpha,alpha'-Trehalose 6-phosphate [cytoplasm]. trehalose transport via PEP:Pyr PTS (EC 2.7.1.69), encoded by LEUM_RS04390 and ptsP [LEUM_RS08675].
- N-Acetyl-D-glucosamine [extracellular] + Phosphoenolpyruvate [cytoplasm] => N-Acetyl-D-glucosamine 6-phosphate [cytoplasm] + Pyruvate [cytoplasm]. N-Acetyl-D-glucosamine transport via PEP:Pyr PTS (EC 2.7.1.69), encoded by LEUM_RS02480 and ptsP [LEUM_RS08675].
- Adenosine triphosphate [cytoplasm] + Water [cytoplasm] + Putrescine [extracellular] => Adenosine diphosphate [cytoplasm] + Proton [cytoplasm] + Phosphate [cytoplasm] + Putrescine [cytoplasm]. putrescine ABC transporter ATPase (EC 3.6.3.31), encoded by COBRAProtein591 [LEUM_RS00915] and LEUM_RS00920 and LEUM_RS00925.
- Adenosine triphosphate [cytoplasm] + Water [cytoplasm] + Spermidine [extracellular] => Adenosine diphosphate [cytoplasm] + Proton [cytoplasm] + Phosphate [cytoplasm] + Spermidine [cytoplasm]. spermidine ABC transporter ATPase (EC 3.6.3.31), encoded by COBRAProtein591 [LEUM_RS00915] and LEUM_RS00920 and LEUM_RS00925.
- Adenosine triphosphate [cytoplasm] + Water [cytoplasm] + Phosphate [extracellular] => Adenosine diphosphate [cytoplasm] + Proton [cytoplasm] + 2 Phosphate [cytoplasm]. ABC transporter of phosphate (EC 3.6.3.27), encoded by LEUM_RS02865 and LEUM_RS02875 and pstC [LEUM_RS02880] and pstA [LEUM_RS02885] and pstB [LEUM_RS02890] and pstB [LEUM_RS02895].
- Adenosine triphosphate [cytoplasm] + Water [cytoplasm] + Nitrate [extracellular] => Adenosine diphosphate [cytoplasm] + Proton [cytoplasm] + Nitrate [cytoplasm] + Phosphate [cytoplasm]. ABC transporter of nitrate, encoded by LEUM_RS05615 and LEUM_RS05620 and LEUM_RS05625.
- Adenosine triphosphate [cytoplasm] + Water [cytoplasm] + Bicarbonate [extracellular] => Adenosine diphosphate [cytoplasm] + Proton [cytoplasm] + Bicarbonate [cytoplasm] + Phosphate [cytoplasm]. ABC transporter of hydrogen carbonate, encoded by LEUM_RS05615 and LEUM_RS05620 and LEUM_RS05625.
- H+ [extracellular] + D-Xylose [extracellular] => Proton [cytoplasm] + D-Xylose [cytoplasm]. D-xylose proton-symporter, encoded by LEUM_RS00605 or LEUM_RS04160 or LEUM_RS04230.
- Adenosine triphosphate [cytoplasm] + Water [cytoplasm] + D-Xylose [extracellular] => Adenosine diphosphate [cytoplasm] + Proton [cytoplasm] + Phosphate [cytoplasm] + D-Xylose [cytoplasm]. xylose ABC transporter permease, encoded by LEUM_RS00390.
- Adenosine triphosphate [cytoplasm] + Water [cytoplasm] + D-Ribose [extracellular] => Adenosine diphosphate [cytoplasm] + Proton [cytoplasm] + Phosphate [cytoplasm] + D-Ribose [cytoplasm]. ribose ABC transporter permease (EC 3.6.3.17), encoded by LEUM_RS00395.
- L-Arabinose [extracellular] + Adenosine triphosphate [cytoplasm] + Water [cytoplasm] => Adenosine diphosphate [cytoplasm] + L-Arabinose [cytoplasm] + Proton [cytoplasm] + Phosphate [cytoplasm]. arabinose ABC transporter permease, encoded by LEUM_RS00395.
- L-Arabinose [extracellular] <=> L-Arabinose [cytoplasm]. L-arabinoase extracellular transport, encoded by LEUM_RS04160.
- Chloride ion [extracellular] => Chloride ion [cytoplasm]. chloride channel protein EriC, encoded by LEUM_RS03895.
- Glycerol [extracellular] + H+ [extracellular] => Glycerol [cytoplasm] + Proton [cytoplasm]. glycerol uptake facilitator related permease, encoded by LEUM_RS00240 or larD [LEUM_RS06795].
- Cyanate [extracellular] => Cyanate [cytoplasm] + Proton [cytoplasm]. Cyanate permease, encoded by LEUM_RS00910.
- Ascorbate [extracellular] + H+ [extracellular] => Ascorbate [cytoplasm] + Proton [cytoplasm]. vitamin C permease, encoded by LEUM_RS02015 or LEUM_RS07820.
- H+ [extracellular] + Xanthine [extracellular] => Proton [cytoplasm] + Xanthine [cytoplasm]. Xanthine permease, encoded by LEUM_RS02015 or LEUM_RS07820 or LEUM_RS09135 or LEUM_RS04550 or LEUM_RS03630.
- H+ [extracellular] + Uracil [extracellular] => Proton [cytoplasm] + Uracil [cytoplasm]. Uracil permease, encoded by LEUM_RS02015 or LEUM_RS07820 or LEUM_RS09135 or LEUM_RS04550 or LEUM_RS03630.
- D-Glucose [extracellular] + Phosphoenolpyruvate [cytoplasm] => D-Glucose 6-phosphate [cytoplasm] + Pyruvate [cytoplasm]. D-glucose transport via PEP:Pyr PTS (EC 2.7.1.69), encoded by (LEUM_RS02475 or LEUM_RS02480 or LEUM_RS04390) and ptsP [LEUM_RS08675].
- D-Glucose [extracellular] + H+ [extracellular] => D-Glucose [cytoplasm] + Proton [cytoplasm]. D-glucose permease, encoded by LEUM_RS02300.
- D-Gluconate [extracellular] + H+ [extracellular] => D-Gluconate [cytoplasm] + Proton [cytoplasm]. H+/gluconate symporter related permease, encoded by LEUM_RS02445 or LEUM_RS02705 or LEUM_RS04500.
- 4-Aminobutanoate [extracellular] + H+ [extracellular] => 4-Aminobutanoate [cytoplasm] + Proton [cytoplasm]. gamma-aminobutyrate permease, encoded by LEUM_RS03230 or LEUM_RS06380.
- D-Fructose [extracellular] + Phosphoenolpyruvate [cytoplasm] => D-Fructose 6-phosphate [cytoplasm] + Pyruvate [cytoplasm]. D-fructose transport via PEP:Pyr PTS (f6p generating) (EC 2.7.1.69), encoded by LEUM_RS06215 and (LEUM_RS06220 or LEUM_RS08620 or LEUM_RS09720) and LEUM_RS06205 and LEUM_RS06210 and ptsP [LEUM_RS08675].
- Galactitol [extracellular] + Phosphoenolpyruvate [cytoplasm] => Galactitol 1 phosphate [cytoplasm] + Pyruvate [cytoplasm]. Galactitol transport via PEP:Pyr PTS (EC 2.7.1.69), encoded by LEUM_RS09710 and ptsP [LEUM_RS08675].
- D-Mannitol [extracellular] + Phosphoenolpyruvate [cytoplasm] => D-Mannitol 1-phosphate [cytoplasm] + Pyruvate [cytoplasm]. mannitol transport via PEP:Pyr PTS (EC 2.7.1.69), encoded by LEUM_RS09720 and ptsP [LEUM_RS08675].
- NMN [extracellular] => Nicotinamide mononucleotide [cytoplasm]. Nicotinamide mononucleotide transporter, encoded by pnuC [LEUM_RS07060] or pnuC [LEUM_RS07430].
- H2O [extracellular] <=> Water [cytoplasm]. Water Channel, encoded by LEUM_RS00240 or larD [LEUM_RS06795] or mscL [LEUM_RS03020] or LEUM_RS06275.
- H+ [extracellular] + Ammonium [extracellular] => Proton [cytoplasm] + Ammonium [cytoplasm]. ammonia permease, encoded by LEUM_RS03780.
- H+ [extracellular] + L-Lysine [extracellular] <=> Proton [cytoplasm] + L-Lysine [cytoplasm]. Lysine transporter, encoded by LEUM_RS09010.
- Nitrate [extracellular] => Nitrate [cytoplasm]. Nitrate transporter, encoded by LEUM_RS06790.
- Formate [cytoplasm] => Formate [extracellular]. Formate exporter via passive diffusion, encoded by LEUM_RS06790.
- Adenosine triphosphate [cytoplasm] + L-Glutamine [extracellular] + Water [cytoplasm] => Adenosine diphosphate [cytoplasm] + L-Glutamine [cytoplasm] + Proton [cytoplasm] + Phosphate [cytoplasm]. Glutamine ABC transporter ATPase (EC 3.6.3.21), encoded by (LEUM_RS09410 and LEUM_RS09415 and LEUM_RS09420 and LEUM_RS09425) or (LEUM_RS02140 and LEUM_RS02135 and LEUM_RS02145 and LEUM_RS03070 and LEUM_RS03195) or (LEUM_RS00560 and LEUM_RS00565 and LEUM_RS00570 and LEUM_RS00575) or (LEUM_RS02815 and LEUM_RS02820 and LEUM_RS02825).
- Adenosine triphosphate [cytoplasm] + Water [cytoplasm] + D-Methionine [extracellular] => Adenosine diphosphate [cytoplasm] + Proton [cytoplasm] + D-Methionine [cytoplasm] + Phosphate [cytoplasm]. D-methionine ABC transporter ATPase, encoded by LEUM_RS02080 and LEUM_RS02085 and LEUM_RS02095 and LEUM_RS02100.
- O2 [extracellular] <=> Oxygen [cytoplasm]. Oxygen diffusion, no gene assigned.
- CO2 [extracellular] <=> Carbon dioxide [cytoplasm]. CO2 diffusion, no gene assigned.
- Ethanol [cytoplasm] => Ethanolamine [extracellular]. Ethanol transporter, no gene assigned.
- Acetate [cytoplasm] + Proton [cytoplasm] => Acetate [extracellular] + H+ [extracellular]. Acetate transporter, no gene assigned.
- Biotin [extracellular] + H+ [extracellular] => Biotin [cytoplasm] + Proton [cytoplasm]. Biotin transporter, encoded by LEUM_RS01460 [LEUM_0302] or LEUM_RS02520.
- Proton [cytoplasm] + D-Lactate [cytoplasm] => H+ [extracellular] + D-Lactate [extracellular]. Lactate transporter, no gene assigned.
- H+ [extracellular] + Nicotinate [extracellular] => Proton [cytoplasm] + Nicotinate [cytoplasm]. Nicotinate transporter, no gene assigned.
- Folate [extracellular] + H+ [extracellular] => Folate [cytoplasm] + Proton [cytoplasm]. Folate transporter, no gene assigned.
- H+ [extracellular] + Thiamine [extracellular] => Proton [cytoplasm] + Thiamine [cytoplasm]. Thiamine transporter, no gene assigned.
- H+ [extracellular] + Pantothenate [extracellular] => Proton [cytoplasm] + (R)-Pantothenate [cytoplasm]. Pantothenate transporter, no gene assigned.
- D-Fructose [extracellular] + H+ [extracellular] => D-Fructose [cytoplasm] + Proton [cytoplasm]. Fructose permease, encoded by LEUM_RS04160.
- H+ [extracellular] + L-Valine [extracellular] <=> Proton [cytoplasm] + L-Valine [cytoplasm]. Valine transporter, no gene assigned.
- H+ [extracellular] + L-Leucine [extracellular] <=> Proton [cytoplasm] + L-Leucine [cytoplasm]. Isoleucine transporter, no gene assigned.
- H+ [extracellular] + L-Isoleucine [extracellular] <=> Proton [cytoplasm] + L-Isoleucine [cytoplasm]. Isoleucine transporter, no gene assigned.
- L-Alanine [extracellular] + H+ [extracellular] <=> L-Alanine [cytoplasm] + Proton [cytoplasm]. L alanine transport inout via proton symport, no gene assigned.
- L-Aspartate [extracellular] + H+ [extracellular] <=> L-Aspartate [cytoplasm] + Proton [cytoplasm]. Aspartate transporter, no gene assigned.
- L-Asparagine [extracellular] + H+ [extracellular] <=> L-Asparagine [cytoplasm] + Proton [cytoplasm]. Asparagine transporter, no gene assigned.
- L-Cysteine [extracellular] + H+ [extracellular] <=> L-Cysteine [cytoplasm] + Proton [cytoplasm]. Cysteine transporter, no gene assigned.
- H+ [extracellular] + L-Phenylalanine [extracellular] <=> Proton [cytoplasm] + L-Phenylalanine [cytoplasm]. Phenylalanine transporter, no gene assigned.
- H+ [extracellular] + L-Serine [extracellular] <=> Proton [cytoplasm] + L-Serine [cytoplasm]. Serine transporter, no gene assigned.
- H+ [extracellular] + L-Tryptophan [extracellular] <=> Proton [cytoplasm] + L-Tryptophan [cytoplasm]. Tryptophan transporter, no gene assigned.
- H+ [extracellular] + L-Tyrosine [extracellular] <=> Proton [cytoplasm] + L-Tyrosine [cytoplasm]. Tyrosine transporter, no gene assigned.
- L-Glycine [extracellular] + H+ [extracellular] <=> Glycine [cytoplasm] + Proton [cytoplasm]. Glycine transporter, no gene assigned.
- H+ [extracellular] + L-Histidine [extracellular] <=> Proton [cytoplasm] + L-Histidine [cytoplasm]. Histidine transporter, no gene assigned.
- H+ [extracellular] + Succinate [extracellular] <=> Proton [cytoplasm] + Succinate [cytoplasm]. succinate transporter inout via proton symport, no gene assigned.
- H+ [extracellular] + Riboflavin [extracellular] => Proton [cytoplasm] + Riboflavin [cytoplasm]. Riboflavin transporter, encoded by LEUM_RS06325.
- H+ [extracellular] + Maltose [extracellular] => Proton [cytoplasm] + Maltose [cytoplasm]. Maltose transporter, encoded by LEUM_RS04350.
- 2-methylbutanol [cytoplasm] <=> 2-methyl butanol [extracellular]. 2-methylbutanol transporter, no gene assigned.
- Diacetyl [cytoplasm] <=> Diacetyl [extracellular]. Maltose transporter, no gene assigned.
- Dextran [cytoplasm] => Dextran [extracellular]. Exopolysaccharide export, encoded by LEUM_RS03105 or LEUM_RS04410 or LEUM_RS06870 or LEUM_RS06960.
- Adenosine triphosphate [cytoplasm] + Water [cytoplasm] + L-Isoleucine [extracellular] => Adenosine diphosphate [cytoplasm] + Proton [cytoplasm] + L-Isoleucine [cytoplasm] + Phosphate [cytoplasm]. L-isoleucine transport via ABC system, encoded by LEUM_RS02360 and LEUM_RS02355 and LEUM_RS02350 and LEUM_RS02345 and LEUM_RS02340.
- H+ [extracellular] + Lactose [extracellular] <=> Proton [cytoplasm] + Lactose [cytoplasm]. lactose transport in/out via proton symport, encoded by LEUM_RS05195 or LEUM_RS04285.
- Adenosine triphosphate [cytoplasm] + Water [cytoplasm] + L-Leucine [extracellular] => Adenosine diphosphate [cytoplasm] + Proton [cytoplasm] + L-Leucine [cytoplasm] + Phosphate [cytoplasm]. L-leucine transport via ABC system, encoded by LEUM_RS02360 and LEUM_RS02355 and LEUM_RS02350 and LEUM_RS02345 and LEUM_RS02340.
- L-Lactate [cytoplasm] + L-Malate [extracellular] => L-Lactate [extracellular] + L-Malate [cytoplasm]. Malate/Lactate exchange (EC 4.1.1.101), encoded by LEUM_RS10090.
- H+ [extracellular] + L-Malate [extracellular] => Proton [cytoplasm] + L-Malate [cytoplasm]. malate symporter, encoded by LEUM_RS10090.
- H+ [extracellular] + Melibiose [extracellular] => Proton [cytoplasm] + Melibiose [cytoplasm]. melibiose transport in via symport, encoded by LEUM_RS04285.
- H+ [extracellular] + Thymidine [extracellular] => Proton [cytoplasm] + Thymidine [cytoplasm]. thymidine transport via proton symport, no gene assigned.
- Adenosine triphosphate [cytoplasm] + Water [cytoplasm] + L-Valine [extracellular] => Adenosine diphosphate [cytoplasm] + Proton [cytoplasm] + Phosphate [cytoplasm] + L-Valine [cytoplasm]. L-valine transport via ABC system, encoded by LEUM_RS02360 and LEUM_RS02355 and LEUM_RS02350 and LEUM_RS02345 and LEUM_RS02340.
- actn-R [extracellular] + Adenosine triphosphate [cytoplasm] + Water [cytoplasm] => (R)-Acetoin [cytoplasm] + Adenosine diphosphate [cytoplasm] + Proton [cytoplasm] + Phosphate [cytoplasm]. Acetoin ABC transporter, encoded by LEUM_RS00260.
- Dihydroxyacetone [extracellular] <=> Dihydroxyacetone [cytoplasm]. Dihydroxyacetone transport via facilitated diffusion, encoded by larD [LEUM_RS06795].
- 2 Aminoethyl phosphonate [extracellular] + Adenosine triphosphate [cytoplasm] + Water [cytoplasm] => (2-Aminoethyl)phosphonate [cytoplasm] + Adenosine diphosphate [cytoplasm] + Proton [cytoplasm] + Phosphate [cytoplasm]. 2-Aminoethyl phosphonate (AEP) transport via ABC system, encoded by LEUM_RS00570.
- H+ [extracellular] + Manganese ion [extracellular] => Proton [cytoplasm] + Manganese ion [cytoplasm]. manganese transport in via proton symport, encoded by LEUM_RS01640.
- H+ [extracellular] + D-Ribose [extracellular] => Proton [cytoplasm] + D-Ribose [cytoplasm]. ribose transport in via proton symporter, encoded by LEUM_RS02300.
- Propionate (n-C3:0) [cytoplasm] <=> Propionate (n-C3:0) [extracellular]. Propionate transport, diffusion, no gene assigned.
- Hydrogen peroxide [extracellular] <=> Hydrogen peroxide [cytoplasm]. H2O2 diffusion, extracellular, no gene assigned.
- H+ [extracellular] + Stachyose [extracellular] => Proton [cytoplasm] + Stachyose [cytoplasm]. Stachyose transport, encoded by LEUM_RS06415.
- Galactosylglycerol [extracellular] + H+ [extracellular] => 3-beta-D-Galactosyl-sn-glycerol [cytoplasm] + Proton [cytoplasm]. Galactosylglycerol transport, encoded by LEUM_RS06415.
- 1 alpha D Galactosyl myo inositol [extracellular] + H+ [extracellular] => alpha-D-Galactosyl-(1->3)-1D-myo-inositol [cytoplasm] + Proton [cytoplasm]. Galactosylinositol transport, encoded by LEUM_RS06415.
- Epimelibiose [extracellular] + H+ [extracellular] => Epimelibiose [cytoplasm] + Proton [cytoplasm]. Epimelibiose transport, encoded by LEUM_RS06415.
- H+ [extracellular] + Pyridoxine [extracellular] => Proton [cytoplasm] + Pyridoxine [cytoplasm]. pyridoxin transport via proton symport, no gene assigned.
- (R,R)-2,3-Butanediol [extracellular] => (R,R)-2,3-Butanediol [cytoplasm]. (R,R)-butanediol transport in/out via diffusion reversible, no gene assigned.
- Adenine [extracellular] + H+ [extracellular] => Adenine [cytoplasm] + Proton [cytoplasm]. adenine transport via proton symport, no gene assigned.
- Hydrogen_sulfide [extracellular] => Hydrogen sulfide [cytoplasm]. hydrogen sulfide diffusion, no gene assigned.
- H+ [extracellular] + strch [extracellular] => Proton [cytoplasm] + starch [cytoplasm]. Starch transport via proton symport, no gene assigned.
- Kestose (2 fru, 1 glc inulin-type fructo-oligosaccharide) [extracellular] + Phosphoenolpyruvate [cytoplasm] => Kestose 6 phosphate [cytoplasm] + Pyruvate [cytoplasm]. Kestose transport via PTS system (EC 2.7.1.69), encoded by (LEUM_RS08680 and ptsP [LEUM_RS08675]) or (COBRAProtein542 [LLNZ_RS07200] and LEUM_RS08680 and ptsP [LEUM_RS08675]).
- 2 hydroxy 3 methyl butanoate [cytoplasm] + Proton [cytoplasm] => 2 hydroxy 3 methyl butanoate [extracellular] + H+ [extracellular]. 2 hydroxy 3 methylbutanoate transport, no gene assigned.
- 2 hydroxy 3 methyl pentanoate [cytoplasm] + Proton [cytoplasm] => 2 hydroxy 3 methyl pentanoate [extracellular] + H+ [extracellular]. 2 hydroxy 3 methylpentanoate transport, no gene assigned.
- L 2 hydroxyisocaproate [cytoplasm] + Proton [cytoplasm] => L 2 hydroxyisocaproate [extracellular] + H+ [extracellular]. L 2 hydroxycaproate transport, no gene assigned.
- Methanethiol [cytoplasm] <=> Methanethiol [extracellular]. methanethiol diffusion, no gene assigned.
- Glycolaldehyde [cytoplasm] <=> Glycolaldehyde [extracellular]. Glycoaldehydye reversible transport, no gene assigned.
- 3-methylbutanol [cytoplasm] <=> 3-methylbutanol [extracellular]. 3-methylbutanol transport, no gene assigned.
- 2-methyl butanoic acid [cytoplasm] + Proton [cytoplasm] => 2 methyl butanoic acid [extracellular] + H+ [extracellular]. 2-methylbutanoic acid transport (H-symport), no gene assigned.
- 2-methylpropanoic acid [cytoplasm] + Proton [cytoplasm] => 2 methylpropanoic acid [extracellular] + H+ [extracellular]. 2-methylpropanoic acid transport (H-symport), no gene assigned.
- 3-methylbutanoic acid [cytoplasm] + Proton [cytoplasm] => 3 methylbutanoic acid [extracellular] + H+ [extracellular]. 3-methylbutanoic acid transport (H-symport), no gene assigned.
- Proton [cytoplasm] + Isobutyl alcohol [cytoplasm] => H+ [extracellular] + Isobutyrate [extracellular]. Isobutanol transport (H-symport), no gene assigned.
- H+ [extracellular] + Raffinose [extracellular] => Proton [cytoplasm] + Raffinose [cytoplasm]. Raffinose transport in via symport, no gene assigned.
- H+ [extracellular] + Mannotriose (beta-1,4) [extracellular] => Proton [cytoplasm] + Mannotriose (beta-1,4) [cytoplasm]. Mannotriose transport in via symport, no gene assigned.
- Magnesium [extracellular] => Magnesium [cytoplasm]. Mg cation transporter, encoded by LEUM_RS03425 or LEUM_RS03995 or LEUM_RS09175 or LEUM_RS10030.
- Magnesium [cytoplasm] <=> Magnesium [extracellular]. Magnesium transport, encoded by LEUM_RS10030.
- Sodium ion [extracellular] + beta-D-Xyloside [extracellular] => Sodium ion [cytoplasm] + beta-D-Xyloside [cytoplasm]. Na+/xyloside symporter related transporter, encoded by LEUM_RS06080 or LEUM_RS06415.
- Sodium ion [extracellular] + Sulfate [extracellular] <=> Sodium ion [cytoplasm] + Sulfate [cytoplasm]. sulfate transport in/out via sodium symport, no gene assigned.
- H+ [extracellular] + Sodium ion [cytoplasm] => Proton [cytoplasm] + Sodium ion [extracellular]. Sodium/proton antiporter, encoded by LEUM_RS09765 or LEUM_RS07680.
- Citrate [extracellular] + Sodium ion [extracellular] => Citrate [cytoplasm] + Sodium ion [cytoplasm]. Na+/Citrate symporter, encoded by LEUM_RS04910.
- L-Malate [extracellular] + Sodium ion [extracellular] => L-Malate [cytoplasm] + Sodium ion [cytoplasm]. Na+/malate symporter, encoded by LEUM_RS04910 or LEUM_RS10090.
- D-Galactose [extracellular] + Sodium ion [extracellular] => D-Galactose [cytoplasm] + Sodium ion [cytoplasm]. Galactose sodium symporter, encoded by LEUM_RS06415.
- Lactose [extracellular] + Sodium ion [extracellular] => Lactose [cytoplasm] + Sodium ion [cytoplasm]. lactose sodium symporter, encoded by LEUM_RS06415 or LEUM_RS05195.
- Adenosine triphosphate [cytoplasm] + Water [cytoplasm] + L-Proline [extracellular] => Adenosine diphosphate [cytoplasm] + Proton [cytoplasm] + Phosphate [cytoplasm] + L-Proline [cytoplasm]. ABC transporter of L-proline, encoded by LEUM_RS01730 and LEUM_RS01735.
- H+ [extracellular] + L-Proline [cytoplasm] <=> Proton [cytoplasm] + L-Proline [extracellular]. L proline transport out via proton antiport, no gene assigned.
- L-Threonine [cytoplasm] => L-threonine [extracellular]. Threonine efflux protein, encoded by LEUM_RS04730.
- H+ [extracellular] + L-threonine [extracellular] <=> Proton [cytoplasm] + L-Threonine [cytoplasm]. Threonine transporter, no gene assigned.